Enzyme class EC 1.18.1.-: Oxidoreductases > Acting on iron-sulfur proteins as donors > With NAD(+) or NADP(+) as acceptor

Members:

- EC 1.18.1.1: rubredoxin--NAD(+) reductase. 2 reduced [rubredoxin] + NAD(+) + H(+) = 2 oxidized [rubredoxin] + NADH
- EC 1.18.1.2: ferredoxin--NADP(+) reductase. 2 reduced [2Fe-2S]-[ferredoxin] + NADP(+) + H(+) = 2 oxidized [2Fe-2S]-[ferredoxin] + NADPH
- EC 1.18.1.3: ferredoxin--NAD(+) reductase. (1) 2 reduced [2Fe-2S]-[ferredoxin] + NAD(+) + H(+) = 2 oxidized [2Fe-2S]-[ferredoxin] + NADH. (2) reduced 2[4Fe-4S]-[ferredoxin] + NAD(+) + H(+) = oxidized 2[4Fe-4S]-[ferredoxin] + NADH
- EC 1.18.1.4: rubredoxin--NAD(P)(+) reductase. (1) 2 reduced [rubredoxin] + NADP(+) + H(+) = 2 oxidized [rubredoxin] + NADPH. (2) 2 reduced [rubredoxin] + NAD(+) + H(+) = 2 oxidized [rubredoxin] + NADH
- EC 1.18.1.5: putidaredoxin--NAD(+) reductase. 2 reduced [2Fe-2S]-[putidaredoxin] + NAD(+) + H(+) = 2 oxidized [2Fe-2S]-[putidaredoxin] + NADH
- EC 1.18.1.6: adrenodoxin-NADP(+) reductase. 2 reduced [adrenodoxin] + NADP(+) + H(+) = 2 oxidized [adrenodoxin] + NADPH
- EC 1.18.1.7: ferredoxin--NAD(P)(+) reductase (naphthalene dioxygenase ferredoxin-specific). (1) 2 reduced [2Fe-2S]-[ferredoxin] + NADP(+) + H(+) = 2 oxidized [2Fe-2S]-[ferredoxin] + NADPH. (2) 2 reduced [2Fe-2S]-[ferredoxin] + NAD(+) + H(+) = 2 oxidized [2Fe-2S]-[ferredoxin] + NADH
- EC 1.18.1.8: Transferred entry: 7.2.1.2 (ferredoxin--NAD(+) oxidoreductase (Na(+)-transporting))
